Critical illness and bone metabolism: where are we now and what is next?
Critical illness and bone metabolism: where are we now and what is next?. Yun Cai, et al. Eur J Med Res. 2022;27:177. PMC9472372, F4

Interaction between the estrogen–endocrine pathway, the OPG/RANK/RANKL pathway and the Wnt/β-catenin signaling
